Riboflavin biosynthesis in Gloeobacter violaceus (strain ATCC 29082 / PCC 7421)

Class: Cofactor biosynthesis

Sub-pathway: riboflavin from 2-hydroxy-3-oxobutyl phosphate and 5-amino-6-(D-ribitylamino)uracil
Step 1 of 2: 6,7-dimethyl-8-ribityllumazine synthase, gene ribH (glr1042), UniProt Q7NLS9, EC 2.5.1.78
  (2S)-2-hydroxy-3-oxobutyl phosphate + 5-amino-6-(D-ribitylamino)uracil = 6,7-dimethyl-8-(1-D-ribityl)lumazine + phosphate + 2 H2O + H(+) [RHEA:26152]
  Evidence for the pathway: by sequence model
